hsa-miR-6873-5p
Homo sapiens, miRTarBase

Content: experimentally tested microRNA to target interactions; genes are those of the organism named

Weak evidence from HITS-CLIP, PMID 19536157 (5):
- ATP6V1A (ATPase H+ transporting V1 subunit A)
- RRM2 (ribonucleotide reductase regulatory subunit M2)
- VSNL1 (visinin like 1)
- DGKH (diacylglycerol kinase eta)
- SFT2D2 (SFT2 domain containing 2)

Weak evidence from HITS-CLIP, PMID 23313552 (5):
ATXN7L3B, CAPZA1, OTUD5, SCAMP3, UBE2Z

Weak evidence from HITS-CLIP, PMID 23706177 (1):
MED28

Weak evidence from HITS-CLIP, PMID 23824327 (11):
- NAV1 (neuron navigator 1)
- CASTOR2 (cytosolic arginine sensor for mTORC1 subunit 2)
- SSX5 (SSX family member 5)
- ST8SIA3 (ST8 alpha-N-acetyl-neuraminide alpha-2,8-sialyltransferase 3)
- PDCD11 (programmed cell death 11)
- SLC11A1 (solute carrier family 11 member 1)
- HSPA12B (heat shock protein family A (Hsp70) member 12B)
- GINM1 (glycosylated integral membrane protein 1)
- ZC2HC1A (zinc finger C2HC-type containing 1A)
- ARL4C (ARF like GTPase 4C)
- DARS1 (aspartyl-tRNA synthetase 1)

Weak evidence from HITS-CLIP, PMID 24906430 (1):
- BTBD9 (BTB domain containing 9)

Weak evidence from HITS-CLIP, PMID 27418678 (4):
- ADAMTS17 (ADAM metallopeptidase with thrombospondin type 1 motif 17)
- DEFB118 (defensin beta 118)
- NKAIN1 (sodium/potassium transporting ATPase interacting 1)
- PPM1N (protein phosphatase, Mg2+/Mn2+ dependent 1N (putative))

Weak evidence from PAR-CLIP, PMID 20371350 (12):
- ASB6 (ankyrin repeat and SOCS box containing 6)
- ENSA (endosulfine alpha)
- ENTPD4 (ectonucleoside triphosphate diphosphohydrolase 4)
- FMNL3 (formin like 3)
- GOSR1 (golgi SNAP receptor complex member 1)
- NPTX1 (neuronal pentraxin 1)
- PRRT2 (proline rich transmembrane protein 2)
- RPH3A (rabphilin 3A)
- SAMD14 (sterile alpha motif domain containing 14)
- SLPI (secretory leukocyte peptidase inhibitor)
- SMC1A (structural maintenance of chromosomes 1A)
- USP45 (ubiquitin specific peptidase 45)

Weak evidence from PAR-CLIP, PMID 21572407 (6):
CDC50A, DCAF7, NKIRAS2, PPIL1, RNF157, TMEM138

Weak evidence from PAR-CLIP, PMID 22012620 (1):
- COLEC10 (collectin subfamily member 10)

Weak evidence from PAR-CLIP, PMID 22100165 (3):
- MLLT11 (MLLT11 transcription factor 7 cofactor)
- OSBP (oxysterol binding protein)
- TCN2 (transcobalamin 2)

Weak evidence from PAR-CLIP, PMID 22291592 (3):
- CHRNB2 (cholinergic receptor nicotinic beta 2 subunit)
- SNX17 (sorting nexin 17)
- TRAPPC9 (trafficking protein particle complex subunit 9)

Weak evidence from PAR-CLIP, PMID 23446348 (1):
- SETBP1 (SET binding protein 1)

Weak evidence from PAR-CLIP, PMID 23592263 (94):
- AGAP1 (ArfGAP with GTPase domain, ankyrin repeat and PH domain 1)
- AGO2 (argonaute RISC catalytic component 2)
- AK2 (adenylate kinase 2)
- ALS2CL (ALS2 C-terminal like)
- AMD1 (adenosylmethionine decarboxylase 1)
- ARHGAP31 (Rho GTPase activating protein 31)
- ARHGEF6 (Rac/Cdc42 guanine nucleotide exchange factor 6)
- ARSK (arylsulfatase family member K)
- ASB16 (ankyrin repeat and SOCS box containing 16)
- C10orf55 (chromosome 10 putative open reading frame 55)
- C1RL (complement C1r subcomponent like)
- CARD10 (caspase recruitment domain family member 10)
- CCND1 (cyclin D1)
- CDK14 (cyclin dependent kinase 14)
- CDKN1A (cyclin dependent kinase inhibitor 1A)
- CHRDL1 (chordin like 1)
- CHTF8 (chromosome transmission fidelity factor 8)
- DCX (doublecortin)
- DLX6 (distal-less homeobox 6)
- DUSP7 (dual specificity phosphatase 7)
- EN2 (engrailed homeobox 2)
- ERC1 (ELKS/RAB6-interacting/CAST family member 1)
- FAAH (fatty acid amide hydrolase)
- FAM217B (family with sequence similarity 217 member B)
- FEM1A (fem-1 homolog A)
- FRK (fyn related Src family tyrosine kinase)
- G3BP1 (G3BP stress granule assembly factor 1)
- GATA6 (GATA binding protein 6)
- GFRA1 (GDNF family receptor alpha 1)
- GIGYF1 (GRB10 interacting GYF protein 1)
- GLRA3 (glycine receptor alpha 3)
- GLYR1 (glyoxylate reductase 1 homolog)
- GNG3 (G protein subunit gamma 3)
- GPR157 (G protein-coupled receptor 157)
- HAP1 (huntingtin associated protein 1)
- HMGA1 (high mobility group AT-hook 1)
- HMOX1 (heme oxygenase 1)
- HSP90AB1 (heat shock protein 90 alpha family class B member 1)
- INTU (inturned planar cell polarity protein)
- IP6K1 (inositol hexakisphosphate kinase 1)
- IQSEC2 (IQ motif and Sec7 domain ArfGEF 2)
- KCTD15 (potassium channel tetramerization domain containing 15)
- KDM5C (lysine demethylase 5C)
- KLHL12 (kelch like family member 12)
- LDB1 (LIM domain binding 1)
- MAMLD1 (mastermind like domain containing 1)
- MIMS1 (mitochondrial inner membrane structural 1)
- MLXIP (MLX interacting protein)
- MRE11 (MRE11 double strand break repair nuclease)
- MTRF1L (mitochondrial translation release factor 1 like)
- MYBL1 (MYB proto-oncogene like 1)
- MYH14 (myosin heavy chain 14)
- NARS1 (asparaginyl-tRNA synthetase 1)
- NDUFA2 (NADH:ubiquinone oxidoreductase subunit A2)
- NFAT5 (nuclear factor of activated T cells 5)
- NKD1 (NKD inhibitor of Wnt signaling pathway 1)
- NRG4 (neuregulin 4)
- NTN1 (netrin 1)
- NUDT3 (nudix hydrolase 3)
- PCSK9 (proprotein convertase subtilisin/kexin type 9)
- PEDS1 (plasmanylethanolamine desaturase 1)
- PEDS1-UBE2V1 (PEDS1-UBE2V1 readthrough)
- PERP (p53 apoptosis effector related to PMP22)
- PGAM4 (phosphoglycerate mutase family member 4)
- PITPNM3 (PITPNM family member 3)
- PPP1R11 (protein phosphatase 1 regulatory inhibitor subunit 11)
- PSMD11 (proteasome 26S subunit, non-ATPase 11)
- RAB5B (RAB5B, member RAS oncogene family)
- RNF111 (ring finger protein 111)
- RNF126 (ring finger protein 126)
- SHISAL1 (shisa like 1)
- SIX3 (SIX homeobox 3)
- SLC22A23 (solute carrier family 22 member 23)
- SLC2A4 (solute carrier family 2 member 4)
- SLC35H1 (solute carrier family 35 member H1)
- SLC39A9 (solute carrier family 39 member 9)
- SMARCD1 (SWI/SNF related BAF chromatin remodeling complex subunit D1)
- SNU13 (small nuclear ribonucleoprotein 13)
- SOD2 (superoxide dismutase 2)
- SP2 (Sp2 transcription factor)
- SUMO1 (small ubiquitin like modifier 1)
- TDRKH (tudor and KH domain containing)
- TLE3 (TLE family member 3, transcriptional corepressor)
- TMEM63A (transmembrane protein 63A)
- TMPRSS5 (transmembrane serine protease 5)
- TNPO2 (transportin 2)
- TPM3 (tropomyosin 3)
- UBE2V1 (ubiquitin conjugating enzyme E2 V1)
- WBP2 (WW domain binding protein 2)
- YRDC (yrdC N6-threonylcarbamoyltransferase domain containing)
- ZC3H12B (zinc finger CCCH-type containing 12B)
- ZNF460 (zinc finger protein 460)
- ZNF70 (zinc finger protein 70)
- ZNF827 (zinc finger protein 827)

Weak evidence from PAR-CLIP, PMID 23708386 (1):
UCP2

Weak evidence from PAR-CLIP, PMID 24398324 (10):
- CCDC50 (coiled-coil domain containing 50)
- CCDC88A (coiled-coil and HOOK domain protein 88A)
- CHRM3 (cholinergic receptor muscarinic 3)
- CREB3L2 (cAMP responsive element binding protein 3 like 2)
- IKBKG (inhibitor of nuclear factor kappa B kinase regulatory subunit gamma)
- LONRF3 (LON peptidase N-terminal domain and ring finger 3)
- MAG (myelin associated glycoprotein)
- SBK1 (SH3 domain binding kinase 1)
- TERB2 (telomere repeat binding bouquet formation protein 2)
- YWHAZ (tyrosine 3-monooxygenase/tryptophan 5-monooxygenase activation protein zeta)

Weak evidence from PAR-CLIP, PMID 26701625 (35):
ADGRF2P, BCL2L1, CEBPB, CERS2, DDR1, DUSP14, ECE1, EIF4G1, GNAI2, GPR107, HNRNPA0, IST1, KMT2A, LASP1, LMNB2, LSM2, MAP2K7, MKNK2, MTMR3, NACC1, NCEH1, NIBAN2, OGDH, PGAM1, PGAM5,
PPP1R13L, PTPA, SENP2, SLC6A17, SOCS7, SPSB1, TMEM127, TRAF7, VEGFA, ZC3H7B

Weak evidence from PAR-CLIP, PMID 27292025 (13):
ARHGEF26 BROX CALM1 IGSF8 LNPEP MARVELD1 MDK MYO18A PMEPA1 SIGLEC10 VSTM4 WASF2 ZIC2
